Kinetic measurements of one enzymatic reaction
Glycine max: sterol 24-C-methyltransferase (EC 2.1.1.41).
  forward direction; rate law Michaelis-Menten; recombinant; pH 7.5, 35 °C; Vmax 6.25e-12 mol/s, Km(Parkeol) 4.3e-05 M, concentration(Parkeol) 5e-06 to 0.0002 M, concentration(S-Adenosyl-L-methionine) 5e-05 M

Reaction: S-Adenosyl-L-methionine + Parkeol <-> Unknown + S-Adenosyl-L-homocysteine (SABIO-RK)